(1R,3R)-chrysanthemal (cpd38484) in ModelSEED biochemistry

formula C10H16O, charge 0; SMILES CC(C)=C[C@@H]1[C@@H](C=O)C1(C)C; InChIKey NQLKPDBZZUIQGM-RKDXNWHRSA-N

Synonyms: (1R,3R)-2,2-dimethyl-3-(2-methylprop-1-en-1-yl)cyclopropanecarbaldehyde; (R,R)-chrysanthemal; trans-chrysanthemal

MetaCyc CPD-22541; ChEBI 143899

Formed in:
- NAD + (R,R)-chrysanthemol <=> NADH + H+ + (1R,3R)-chrysanthemal (rxn54909)
Consumed in:
- H2O + NAD + (1R,3R)-chrysanthemal => NADH + 2 H+ + Chrysanthemic acid (rxn54916)
- H2O + NADP + (1R,3R)-chrysanthemal => NADPH + 2 H+ + Chrysanthemic acid (rxn54918)
- H2O + NAD-P-OR-NOP + (1R,3R)-chrysanthemal <=> 2 H+ + Chrysanthemic acid + NADH-P-OR-NOP (rxn59888)